# Chondrocytes
Organism: Homo sapiens
Source: UniProt tissue, tissue

Members (17):
ADAM10, ADAM15, ADAM9, CDA, CHAD, CHI3L2, CLEC11A, CRTAC1, CUL7, DYNC2I1, ENPP1, GALNT15, MMP13, NLRP3, NOS2, SIK3, TGFB1